ModelSEED model template for Gram-negative bacteria, version 7. Each reaction is followed by the functional roles that bring it into a model.

H2O + Choline sulfate => Sulfate + H+ + Choline (rxn00756; conditional)
  requires: Choline-sulfatase (EC 3.1.6.6)
Phosphoenolpyruvate [cytosol] + TRHL [extracellular] => Pyruvate [cytosol] + Trehalose 6-phosphate [cytosol] (rxn02005; conditional)
  requires: PTS system, trehalose-specific IIB component (EC 2.7.1.69) AND PTS system, trehalose-specific IIC component (EC 2.7.1.69) AND Phosphoenolpyruvate-protein phosphotransferase of PTS system (EC 2.7.3.9) AND Phosphocarrier protein of PTS system AND PTS system, trehalose-specific IIC component AND PTS system, trehalose-specific IIBC component (EC 2.7.1.69) AND PTS system, trehalose-specific IIA component (EC 2.7.1.201) AND PTS system, trehalose-specific IIB component (EC 2.7.1.201) AND PTS system, trehalose-specific IIA component (EC 2.7.1.69)
Phosphoenolpyruvate [cytosol] + GLUM [extracellular] <=> Pyruvate [cytosol] + D-Glucosamine phosphate [cytosol] (rxn05569; conditional)
  requires: Phosphoenolpyruvate-protein phosphotransferase of PTS system (EC 2.7.3.9) AND Phosphocarrier protein of PTS system
Phosphoenolpyruvate [cytosol] + Sucrose [extracellular] <=> Pyruvate [cytosol] + 6-Phosphosucrose [cytosol] (rxn05655; conditional)
  requires: PTS system, sucrose-specific IIB component (EC 2.7.1.69) AND Phosphoenolpyruvate-protein phosphotransferase of PTS system (EC 2.7.3.9) AND Phosphocarrier protein of PTS system AND PTS system, sucrose-specific IIC component (EC 2.7.1.69) AND PTS system, sucrose-specific IIA component (EC 2.7.1.211) AND PTS system, sucrose-specific IIC component AND PTS system, sucrose-specific IIA component (EC 2.7.1.69) AND glucose/sucrose specific PTS system IIB component AND PTS system, sucrose-specific IIB component (EC 2.7.1.211)
D-Glucose [extracellular] + Phosphoenolpyruvate [cytosol] => Pyruvate [cytosol] + D-glucose-6-phosphate [cytosol] (rxn05226; conditional)
  requires: PTS system, glucose-specific IIB component (EC 2.7.1.69) AND PTS system, glucose-specific IIA component (EC 2.7.1.69) AND PTS system, glucose-specific IIC component (EC 2.7.1.69) AND PTS system, glucose-specific IIABC component (ptsG) AND Phosphocarrier protein of PTS system AND PTS system glucose-specific IIABC component AND PTS system, glucose-specific IIBC component (EC 2.7.1.69) AND PTS system glucose-specific enzyme IIB component AND PTS system, maltose and glucose-specific IIA component (EC 2.7.1.69) AND glucose PTS, EIIA( EC:2.7.1.69 ) AND PTS system, glucose-specific IIA component AND Phosphoenolpyruvate-protein phosphotransferase of PTS system (EC 2.7.3.9) AND PTS system, glucose-specific IIABC component (EC 2.7.1.69) AND PTS system, glucose-specific IIB component (EC 2.7.1.199) AND PTS system, maltose and glucose-specific IIC component AND PTS system, maltose and glucose-specific IIB component (EC 2.7.1.69) AND PTS system, maltose and glucose-specific IIC component (EC 2.7.1.69) AND PTS system, glucose-specific IIC component AND PTS system, glucose-specific IIA component (EC 2.7.1.199) AND Phosphotransferase system, phosphocarrier protein HPr AND PTS system, maltose and glucose-specific IIA component AND PTS system, IIA component AND PTS system, maltose and glucose-specific IIB component (EC 2.7.1.208) AND glucose/sucrose specific PTS system IIB component
Phosphoenolpyruvate [cytosol] + D-Fructose [extracellular] => Pyruvate [cytosol] + D-fructose-1-phosphate [cytosol] (rxn05560; conditional)
  requires: PTS system, fructose-specific IIA component (EC 2.7.1.69) AND PTS system, fructose-specific IIC component (EC 2.7.1.69) AND Phosphoenolpyruvate-protein phosphotransferase of PTS system (EC 2.7.3.9) AND PTS system, fructose-specific IIB component (EC 2.7.1.69) AND Phosphocarrier protein of PTS system AND Fructose-specific phosphocarrier protein HPr (EC 2.7.1.69) AND Fructose-specific phosphocarrier protein HPr AND PTS system, fructose-specific IID component (EC 2.7.1.69) AND PTS system fructose-like IIB component 2 precursor (EC 2.7.1.69) AND PTS system, fructose-specific IIC component AND PTS system fructose-like IIC component precursor (EC 2.7.1.69) AND PTS system fructose-like IIB component 1 precursor (EC 2.7.1.69) AND PTS system, fructose-specific IIA component (EC 2.7.1.202) AND PTS system, fructose-specific IIBC component (EIIBC-Fru) (Fructose- permease IIBC component) (Phosphotransferase enzyme II, BC component) (EC 2.7.1.69) AND PTS system, fructose-specific IID component AND PTS system, fructose-specific IIABC component (EC 2.7.1.69) AND PTS system, mannitol/fructose-specific IIA component (EC 2.7.1.69) AND PTS system, fructose-specific IIB component (EC 2.7.1.202) AND PTS system, fructose-specific IIA component AND PTS system, mannitol/fructose-specific enzyme II, B component AND PTS system, fructose-specific IIBC component (EC 2.7.1.69)
Phosphoenolpyruvate [cytosol] + Maltose [extracellular] <=> Pyruvate [cytosol] + maltose-6-phosphate [cytosol] (rxn05607; conditional)
  requires: Phosphocarrier protein of PTS system AND PTS system, maltose and glucose-specific IIB component (EC 2.7.1.69) AND PTS system, maltose and glucose-specific IIC component (EC 2.7.1.69) AND Phosphoenolpyruvate-protein phosphotransferase of PTS system (EC 2.7.3.9) AND PTS system, maltose and glucose-specific IIA component (EC 2.7.1.69) AND PTS system, maltose-specific IIB component (EC 2.7.1.208) AND PTS system, maltose-specific IIB component (EC 2.7.1.69) AND PTS system, maltose-specific IIA component (EC 2.7.1.208) AND PTS system, maltose and glucose-specific IIA component AND PTS system, maltose-specific IIC component AND Maltoporin (maltose/maltodextrin high-affinity receptor, phage lambda receptor protein) AND PTS system, maltose and glucose-specific IIB component (EC 2.7.1.208) AND PTS system, maltose and glucose-specific IIC component
Phosphoenolpyruvate [cytosol] + D-Mannose [extracellular] => Pyruvate [cytosol] + D-mannose-6-phosphate [cytosol] (rxn05610; conditional)
  requires: PTS system, mannose-specific IIA component (EC 2.7.1.69) AND PTS system, mannose-specific IIC component (EC 2.7.1.69) AND Phosphocarrier protein of PTS system AND PTS system, mannose-specific IIB component (EC 2.7.1.69) AND Phosphoenolpyruvate-protein phosphotransferase of PTS system (EC 2.7.3.9) AND PTS system, fructose- and mannose-inducible IIA component (EC 2.7.1.69) AND PTS system, mannose-specific IIC component AND PTS system, fructose- and mannose-inducible IID component (EC 2.7.1.69) AND PTS system, mannose-specific IIA component AND PTS system, mannose-specific IID component (EC 2.7.1.69) AND PTS system, fructose- and mannose-inducible IIB component (EC 2.7.1.69) AND PTS system, fructose- and mannose-inducible IIC component (EC 2.7.1.69) AND PTS system, fructose- and mannose-inducible IID component AND PTS system, fructose- and mannose-inducible IIC component AND PTS system, mannose-specific IIAB component (EC 2.7.1.69) AND PTS system, mannose-specific IID component AND PTS system, fructose- and mannose-inducible IIB component AND PTS system, mannose-specific IIA component (EC 2.7.1.191) AND PTS system, mannose-specific IIB component (EC 2.7.1.191) AND PTS system, fructose- and mannose-inducible IIA component
H2O + NAD + Formylmethanofuran => NADH + CO2 + Methanofuran (rxn11938; conditional)
  requires: (Formylmethanofuran dehydrogenase subunit B (EC 1.2.99.5) AND Formylmethanofuran dehydrogenase subunit D (EC 1.2.99.5) AND Formylmethanofuran dehydrogenase subunit C (EC 1.2.99.5) AND Formylmethanofuran dehydrogenase subunit A (EC 1.2.99.5)) OR Formylmethanofuran dehydrogenase (molybdenum) subunit D (EC 1.2.99.5) OR Formylmethanofuran dehydrogenase (tungsten) subunit D (EC 1.2.99.5) OR Formylmethanofuran dehydrogenase (molybdenum) subunit C (EC 1.2.99.5) OR Formylmethanofuran dehydrogenase (molybdenum) subunit B (EC 1.2.99.5) OR Formylmethanofuran dehydrogenase (tungsten) subunit C (EC 1.2.99.5)
H2O [cytosol] + ATP [cytosol] + L-Glutamate [extracellular] => ADP [cytosol] + Phosphate [cytosol] + L-Glutamate [cytosol] + H+ [cytosol] (rxn05146; conditional)
  requires: (Glutamate/glutamine/aspartate/asparagine ABC transporter, permease protein 1 BztB AND Glutamate/glutamine/aspartate/asparagine ABC transporter, permease protein 2 BztC AND Glutamate/glutamine/aspartate/asparagine ABC transporter, ATP-binding protein AND Glutamate/glutamine/aspartate/asparagine ABC transporter, ATP-binding protein BztD AND Glutamate/glutamine/aspartate/asparagine ABC transporter, periplasmic substrate-binding protein AND Glutamate/glutamine/aspartate/asparagine ABC transporter, substrate-binding protein BztA) OR (Glutamate ABC transporter, periplasmic glutamine-binding protein AND Glutamate ABC transporter, ATP-binding protein GluA AND Glutamate-binding protein of ABC transporter system AND Glutamate ABC transporter, permease protein 1 GluC AND Glutamate ABC transporter, permease protein 2 GluD AND Glutamate ABC transporter, substrate-binding protein GluB) OR (Glutamate/aspartate ABC transporter, substrate-binding protein GltI (TC 3.A.1.3.4) AND Glutamate Aspartate transport system permease protein gltK (TC 3.A.1.3.4) AND Glutamate Aspartate periplasmic binding protein precursor gltI (TC 3.A.1.3.4) AND Glutamate/aspartate ABC transporter, ATP-binding protein GltL (TC 3.A.1.3.4) AND Glutamate Aspartate transport ATP-binding protein gltL (TC 3.A.1.3.4) AND Glutamate/aspartate ABC transporter, permease protein GltJ (TC 3.A.1.3.4) AND Glutamate Aspartate transport system permease protein gltJ (TC 3.A.1.3.4) AND Glutamate/aspartate ABC transporter, permease protein GltK (TC 3.A.1.3.4))
H2O [cytosol] + ATP [cytosol] + Mn2+ [extracellular] => ADP [cytosol] + Phosphate [cytosol] + Mn2+ [cytosol] + H+ [cytosol] (rxn05149; conditional)
  requires: Manganese ABC transporter, inner membrane permease protein SitC AND Manganese ABC transporter, periplasmic-binding protein SitA AND Manganese ABC transporter, inner membrane permease protein SitD AND Manganese ABC transporter, ATP-binding protein SitB AND Mn2+/Zn2+ ABC transporter, ATP-binding protein AND Zinc/manganese ABC transporter substrate binding protein AND Iron (II) and Manganese ABC transporter, ATP-binding component AND zinc/manganese ABC transporter permease protein AND Manganese ABC transporter, ATP-binding protein AND Iron (II) and Manganese ABC transporter, inner membrane component
Mn2+ [extracellular] + H+ [extracellular] => Mn2+ [cytosol] + H+ [cytosol] (rxn05618; conditional)
  requires: Manganese transport protein MntH
H2O [cytosol] + ATP [cytosol] + L-Aspartate [extracellular] => ADP [cytosol] + Phosphate [cytosol] + L-Aspartate [cytosol] + H+ [cytosol] (rxn05152; conditional)
  requires: Glutamate Aspartate periplasmic binding protein precursor gltI (TC 3.A.1.3.4) AND Glutamate Aspartate transport system permease protein gltK (TC 3.A.1.3.4) AND Glutamate Aspartate transport system permease protein gltJ (TC 3.A.1.3.4) AND Glutamate Aspartate transport ATP-binding protein gltL (TC 3.A.1.3.4) AND Glutamate/aspartate ABC transporter, substrate-binding protein GltI (TC 3.A.1.3.4) AND Glutamate/glutamine/aspartate/asparagine ABC transporter, permease protein 1 BztB AND Glutamate/glutamine/aspartate/asparagine ABC transporter, permease protein 2 BztC AND Glutamate/glutamine/aspartate/asparagine ABC transporter, ATP-binding protein AND Glutamate/glutamine/aspartate/asparagine ABC transporter, ATP-binding protein BztD AND Glutamate/glutamine/aspartate/asparagine ABC transporter, periplasmic substrate-binding protein AND Glutamate/aspartate ABC transporter, permease protein GltK (TC 3.A.1.3.4) AND Glutamate/aspartate ABC transporter, ATP-binding protein GltL (TC 3.A.1.3.4) AND Glutamate/glutamine/aspartate/asparagine ABC transporter, substrate-binding protein BztA AND Glutamate/aspartate ABC transporter, permease protein GltJ (TC 3.A.1.3.4)
H2O [cytosol] + ATP [cytosol] + L-Glutamine [extracellular] => ADP [cytosol] + Phosphate [cytosol] + L-Glutamine [cytosol] + H+ [cytosol] (rxn05155; conditional)
  requires: (Glutamine ABC transporter, periplasmic glutamine-binding protein (TC 3.A.1.3.2) AND Glutamine transport system permease protein glnP (TC 3.A.1.3.2) AND Glutamine transport ATP-binding protein glnQ (TC 3.A.1.3.2) AND Glutamine ABC transporter, ATP-binding protein AND Glutamine ABC transporter, ATP-binding protein GlnQ AND Glutamine ABC transporter, substrate-binding protein GlnH AND Glutamine ABC transporter substrate-binding protein AND amino acid (glutamine) ABC transporter, periplasmic amino acid binding protein AND Glutamine ABC transporter, substrate binding and permease protein AND glutamine ABC transporter, periplasmic glutamine-binding protein AND glutamine ABC transporter, permease protein (glnP)) OR (Glutamate/glutamine/aspartate/asparagine ABC transporter, permease protein 1 BztB AND Glutamate/glutamine/aspartate/asparagine ABC transporter, permease protein 2 BztC AND Glutamate/glutamine/aspartate/asparagine ABC transporter, ATP-binding protein AND Glutamate/glutamine/aspartate/asparagine ABC transporter, ATP-binding protein BztD AND Glutamate/glutamine/aspartate/asparagine ABC transporter, periplasmic substrate-binding protein AND Glutamate/glutamine/aspartate/asparagine ABC transporter, substrate-binding protein BztA)
H2O [cytosol] + ATP [cytosol] + L-Leucine [extracellular] => ADP [cytosol] + Phosphate [cytosol] + H+ [cytosol] + L-Leucine [cytosol] (rxn05161; conditional)
  requires: High-affinity branched-chain amino acid transport system permease protein LivH (TC 3.A.1.4.1) AND Branched-chain amino acid ABC transporter, ATP-binding protein LivF (TC 3.A.1.4.1) AND Branched-chain amino acid ABC transporter, periplasmic amino acid-binding protein, putative AND Branched-chain amino acid ABC transporter, amino acid-binding protein (TC 3.A.1.4.1) AND Branched-chain amino acid transport system permease protein livM (TC 3.A.1.4.1) AND branched-chain amino acid ABC transporter permease protein AND Branched-chain amino acid ABC transporter, ATP-binding protein AND Branched-chain amino acid ABC transporter, amino acid-binding protein AND Branched-chain amino acid transport ATP-binding protein livF (TC 3.A.1.4.1) AND Leucine-specific ABC transporter, substrate-binding protein LivK (TC 3.A.1.4.1) AND Branched-chain amino acid transport ATP-binding protein livG (TC 3.A.1.4.1) AND ABC transporter, ATP-binding protein 1 (cluster 4, leucine/isoleucine/valine/benzoate) AND ABC transporter, ATP-binding protein 2 (cluster 4, leucine/isoleucine/valine/benzoate) AND Branched-chain amino acid ABC transporter, periplasmic substrate- binding protein AND Branched-chain amino acid ABC transporter, periplasmic amino acid- binding protein AND Branched-chain amino acid ABC transporter, substrate-binding protein LivJ (TC 3.A.1.4.1) AND Branched-chain amino acid ABC transporter, binding protein AND High-affinity leucine-specific transport system, periplasmic binding protein livK (TC 3.A.1.4.1) AND Branched-chain amino acid ABC transporter, permease protein LivH (TC 3.A.1.4.1) AND Branched-chain amino acid ABC transporter, ATP-binding protein LivG (TC 3.A.1.4.1) AND Branched-chain amino acid ABC transporter, permease protein LivM (TC 3.A.1.4.1)
H2O [cytosol] + ATP [cytosol] + L-Proline [extracellular] => ADP [cytosol] + Phosphate [cytosol] + H+ [cytosol] + L-Proline [cytosol] (rxn05165; conditional)
  requires: (Glycine betaine/L-proline ABC transporter, glycine betaine/L-proline- binding/permease protein AND L-proline glycine betaine ABC transport system permease protein ProV (TC 3.A.1.12.1) AND Glycine betaine/L-proline transport substrate-binding protein ProX (TC 3.A.1.12.1) AND L-proline glycine betaine binding ABC transporter protein proX (TC 3.A.1.12.1) AND Glycine betaine/L-proline transport ATP-binding protein ProV (TC 3.A.1.12.1) AND Glycine betaine/L-proline transport system permease protein ProW (TC 3.A.1.12.1) AND L-proline glycine betaine ABC transport system permease protein ProW (TC 3.A.1.12.1) AND Glycine betaine/proline ABC transporter, periplasmic glycine betaine/proline-binding protein AND Glycine betaine/L-proline ABC transporter, periplasmic substrate- binding protein) OR (Histidine, proline, and proline betaine ABC transporter, substrate-binding protein HutV AND Histidine, proline, and proline betaine ABC transporter, permease protein HutW AND Histidine, proline, and proline betaine ABC transporter, substrate-binding protein HutX)
H2O [cytosol] + ATP [cytosol] + L-Valine [extracellular] => ADP [cytosol] + Phosphate [cytosol] + H+ [cytosol] + L-Valine [cytosol] (rxn05168; conditional)
  requires: High-affinity branched-chain amino acid transport system permease protein LivH (TC 3.A.1.4.1) AND Branched-chain amino acid ABC transporter, ATP-binding protein LivF (TC 3.A.1.4.1) AND Branched-chain amino acid ABC transporter, periplasmic amino acid-binding protein, putative AND Branched-chain amino acid ABC transporter, amino acid-binding protein (TC 3.A.1.4.1) AND Branched-chain amino acid transport system permease protein livM (TC 3.A.1.4.1) AND branched-chain amino acid ABC transporter permease protein AND Branched-chain amino acid ABC transporter, ATP-binding protein AND Branched-chain amino acid ABC transporter, amino acid-binding protein AND Branched-chain amino acid transport ATP-binding protein livF (TC 3.A.1.4.1) AND Branched-chain amino acid transport ATP-binding protein livG (TC 3.A.1.4.1) AND Branched-chain amino acid ABC transporter, periplasmic substrate- binding protein AND Branched-chain amino acid ABC transporter, periplasmic amino acid- binding protein AND Branched-chain amino acid ABC transporter, substrate-binding protein LivJ (TC 3.A.1.4.1) AND Branched-chain amino acid ABC transporter, binding protein AND Branched-chain amino acid ABC transporter, permease protein LivH (TC 3.A.1.4.1) AND Branched-chain amino acid ABC transporter, ATP-binding protein LivG (TC 3.A.1.4.1) AND Branched-chain amino acid ABC transporter, permease protein LivM (TC 3.A.1.4.1)
H2O [cytosol] + ATP [cytosol] + Thiamin [extracellular] => ADP [cytosol] + Phosphate [cytosol] + H+ [cytosol] + Thiamin [cytosol] (rxn05177; conditional)
  requires: (Thiamin ABC transporter, substrate-binding component AND Thiamin ABC transporter, ATPase component AND Thiamin ABC transporter, transmembrane component AND Thiamin ABC transporter ThiY, substrate-binding component AND Thiamin ABC transporter ThiZ, ATPase component AND Thiamin ABC transporter, ATPase component / Thiamine transport ATP-binding protein thiQ AND Thiamin ABC transporter ThiX, transmembrane component) OR Transmembrane component YkoC of energizing module of thiamin-regulated ECF transporter for HydroxyMethylPyrimidine OR Duplicated ATPase component YkoD of energizing module of thiamin-regulated ECF transporter for HydroxyMethylPyrimidine

Name of this pathway: Membrane Transport (part 1 of 2)